DPY30 domain-containing protein
KEGG ortholog K29063
Symbol: DYDC
